Amino-acid metabolism in Levilactobacillus brevis (Lactobacillus brevis)

Class: Amino-acid metabolism

Member: L-tyrosine decarboxylase, gene tdc, UniProt J7GQ11, EC 4.1.1.25
  L-tyrosine + H(+) => tyramine + CO2 [RHEA:14345] PMID:24211777, PMID:27292129
  L-dopa + H(+) = dopamine + CO2 [RHEA:12272] PMID:24211777, PMID:27292129
  Cofactors: pyridoxal 5'-phosphate
  Function: Catalyzes the decarboxylation of L-tyrosine to produce tyramine (PubMed:24211777, PubMed:27292129). Cannot use other aromatic L-amino acids as substrates like L-phenylalanine, L-tryptophan and L-glutamate (PubMed:24211777).
  Function: Is also able to decarboxylate the Parkinson's disease medication levodopa (L-dopa) to dopamine in vitro.
  Evidence for the pathway: curator inference (PMID:24211777)
